Organism: Homo sapiens
Source: miRTarBase
Content: experimentally tested microRNA to target interactions; genes are those of the organism named

Weak evidence from HITS-CLIP, PMID 19536157 (3):
COPS8, PRRC1, SOBP

Weak evidence from HITS-CLIP, PMID 21572407 (1):
- TARDBP (TAR DNA binding protein)

Weak evidence from HITS-CLIP, PMID 23313552 (3):
ACBD7, AKNA, SLC35D2

Weak evidence from HITS-CLIP, PMID 23824327 (8):
DYRK4, FRMD6, MALL, MFSD6, PNPLA4, ST6GALNAC3, TM9SF4, ZWILCH

Weak evidence from HITS-CLIP, PMID 27418678 (4):
- GRIK2 (glutamate ionotropic receptor kainate type subunit 2)
- GRIN2A (glutamate ionotropic receptor NMDA type subunit 2A)
- PLD5 (phospholipase D family member 5)
- SKP1 (S-phase kinase associated protein 1)

Weak evidence from PAR-CLIP, PMID 20371350 (15):
PARP1, HMGB2, ORC4, TMED2, DDX20, ID4, FAM228A, RPS26, E2F3, PNISR, DCAF10, FEM1C, TMEM254, SLC31A1, USP25

Weak evidence from PAR-CLIP, PMID 21572407 (17):
ACOX1, AKAP8, ARF3, BASP1, BLOC1S6, DAZAP1, EIF1AX, FAM120AOS, GIGYF1, KPNA2, LMNB1, NUBP1, PHLPP2, SKA2, SPIRE1, ZIK1, ZNF529

Weak evidence from PAR-CLIP, PMID 22012620 (8):
DSTYK, LEFTY1, MRPL17, NR2E1, SLC37A3, SOD2, TBCEL, ZBTB37

Weak evidence from PAR-CLIP, PMID 22100165 (14):
PAPOLG, NHSL3, SERPINB3, TSPAN14, PAIP2B, TMEM47, TSPYL1, BCAS1, SERPINB4, C21orf91, STS, FOXO1, HACD4, KDM5A

Weak evidence from PAR-CLIP, PMID 23446348 (11):
- AKR1B10 (aldo-keto reductase family 1 member B10)
- INCENP (inner centromere protein)
- CALM1 (calmodulin 1)
- GGCX (gamma-glutamyl carboxylase)
- CRCP (CGRP receptor component)
- ZNF587 (zinc finger protein 587)
- ZNF366 (zinc finger protein 366)
- TRMT10B (tRNA methyltransferase 10B)
- NWD1 (NACHT and WD repeat domain containing 1)
- IGDCC4 (immunoglobulin superfamily DCC subclass member 4)
- ZNF805 (zinc finger protein 805)

Weak evidence from PAR-CLIP, PMID 23592263 (28):
- DHX36 (DEAH-box helicase 36)
- TNRC6A (trinucleotide repeat containing adaptor 6A)
- IFNAR1 (interferon alpha and beta receptor subunit 1)
- ILRUN (inflammation and lipid regulator with UBA-like and NBR1-like domains)
- RHOBTB3 (Rho related BTB domain containing 3)
- MAP3K4 (mitogen-activated protein kinase kinase kinase 4)
- PARP11 (poly(ADP-ribose) polymerase family member 11)
- TRIR (telomerase RNA component interacting RNase)
- AHCYL2 (adenosylhomocysteinase like 2)
- CYP51A1 (cytochrome P450 family 51 subfamily A member 1)
- MRPS21 (mitochondrial ribosomal protein S21)
- AP3D1 (adaptor related protein complex 3 subunit delta 1)
- AMOTL2 (angiomotin like 2)
- RHOXF2B (Rhox homeobox family member 2B)
- FAABTP (fatty acid amide binding transmembrane protein)
- ATP5F1A (ATP synthase F1 subunit alpha)
- SACK1H (scaffolding CK1 anchoring protein H)
- DLX6 (distal-less homeobox 6)
- HSP90B1 (heat shock protein 90 beta family member 1)
- SPTY2D1 (SPT2 chromatin protein domain containing 1)
- WDR1 (WD repeat domain 1)
- CTSV (cathepsin V)
- RIMOC1 (RAB7A interacting MON1-CCZ1 complex subunit 1)
- LDB1 (LIM domain binding 1)
- LIPC (lipase C, hepatic type)
- EFNA1 (ephrin A1)
- ZC3H12B (zinc finger CCCH-type containing 12B)
- TNFSF9 (TNF superfamily member 9)

Weak evidence from PAR-CLIP, PMID 24398324 (5):
- BAG4 (BAG cochaperone 4)
- NRAS (NRAS proto-oncogene, GTPase)
- ZNF12 (zinc finger protein 12)
- RPRD2 (regulation of nuclear pre-mRNA domain containing 2)
- NPHP3 (nephrocystin 3)

Weak evidence from PAR-CLIP, PMID 26701625 (5):
- WNT16 (Wnt family member 16)
- ACTN4 (actinin alpha 4)
- VPS26B (VPS26 retromer complex component B)
- ACTG1 (actin gamma 1)
- PXN (paxillin)

Weak evidence from PAR-CLIP, PMID 27292025 (4):
ABCG8, AFG2A, C5orf46, RASA4

microRNA: hsa-miR-3123
